Candidate Homo sapiens genes, from OCR of the figure and alias matching: SKP2, MCM2, ORC2, ORC3, ORC6, LIG1, DNA2, SMAD2, SMAD3, SMAD4, CD2, E2F1, CDK2, PCNA, CD6, MDM2, CYC1, CDK7, CDC45, CDC7, DBF4, CDC25A, BUB1, MAL, BUB3, PLK1, SMC3, STAG1, STAG2, CDC20

Caption: Diagrams for two significantly changed KEGG pathways plotted using Pathview . (A) Cell cycle. (B) DNA replication. Intensity of colour represents gene Log2 (fold change) with downregulation in green and upregulation in red. Pathway maps are displayed with copyright permission from KEGG.
Paper: Topical application of TAK1 inhibitor encapsulated by gelatin particle alleviates corneal neovascularization. Jiang-Hui Wang, et al. Theranostics. 2022;12(2):657-674. PMC8692906, F2
Pathway figure: Topical application of TAK1 inhibitor encapsulated by gelatin particle alleviates corneal neovascularization
